Candidate Homo sapiens genes, from OCR of the figure and alias matching: PIK3CA, PIK3CG, PIK3R3, PIK3R4, PIK3CB, PIK3CD, PIK3R5, PIK3R6, AKT2, AKT3, AKT1

Caption: Double-edged sword effects of astrocyte activation. TBHQ activates Nrf2 and then regulates its downstream HO-1, HIF-1α, and VEGF. This process activates the Sigma-1 receptor, so that astrocytes become activated from inactivated, and activated astrocytes can play a role in resisting methamphetamine-induced oxidative stress. TBHQ can also increase activated astrocytes and their coverage to reduce ROS. ROS inhibits the PI3K/AKT signaling pathway. TBHQ, as an Nrf2 agonist, can also indirectly activate Nrf2 by positively regulating the PI3K/AKT signaling pathway. Sigma-1 receptor KO or Sigma-1 receptor antagonists can activate Nrf2 as well as block excessive Sigma-1 receptors, thereby preventing the overactivation of astrocytes. However, methamphetamine can induce overactivation of astrocytes. TBHQ: tert-butyl hydroquinone; Nrf2: nuclear factor E2 related factor 2; HO-1: heme oxygenase-1; HIF-1α: hypoxia-inducible factor-1α; VEGF: vascular endothelial growth factor; KO: knockout; ROS: reactive oxygen species; PI3K: phosphatidylinositol 3-kinase; AKT: protein kinase B.
Paper: TBHQ-Overview of Multiple Mechanisms against Oxidative Stress for Attenuating Methamphetamine-Induced Neurotoxicity. Yuan-Ling Zhao, et al. Oxid Med Cell Longev. 2020;2020:8874304. PMC7735854, F2
Pathway figure: Double-edged sword effects of astrocyte activation
